Possible Homo sapiens genes, matched automatically to the figure's text: CRK, CBL, IRS1, FYN, RHO, GRP, MDM2, UNK, FOXO1, BAD, BCL2, ATM, ATR, MAX, MYC, BRCA1, BAX, CYCS, CCND1, RBL1, LEF1, TCF3, TCF4, BID, SUFU, STK36, SRC, FADD, DAXX, NCSTN, FAS, CD2

Caption: The normalized counts for each gene were correlated with the increase in calorie restriction (CR) level by Pearson correlation method. The pathway is colored based on a cut-off of an absolute correlation coefficient higher than 0.3. Red indicates a positive correlation with increasing CR level while green indicates a negative correlation. The string of Xs represent DNA and indicate a transcriptional effect of a gene.
Paper: The effects of graded levels of calorie restriction: XI. Evaluation of the main hypotheses underpinning the life extension effects of CR using the hepatic transcriptome. Davina Derous, et al. Aging (Albany NY). 2017 Jul;9(7):1770-1804. PMC5559174, F7
Pathway figure: Effects of graded levels of calorie restriction: XI. Evaluation of the main hypotheses underpinning the life extension effects of CR using the hepatic transcriptome
